Proto-oncogene Mas (MAS1, UniProt P04201)

Organism: Homo sapiens

Function
Receptor for angiotensin 1-7 (By similarity). Acts specifically as a functional antagonist of AGTR1 (angiotensin-2 type 1 receptor), although it up-regulates AGTR1 receptor levels. Positive regulation of AGTR1 levels occurs through activation of the G-proteins GNA11 and GNAQ, and stimulation of the protein kinase C signaling cascade. The antagonist effect on AGTR1 function is probably due to AGTR1 being physically altered by MAS1.

Regulation
Angiotensin (1-7) activates (+) Proto-oncogene Mas